Organism: Homo sapiens

Steps in order:

Step 1: Active TRKA binds IRS1/2
Inputs: IRS1,2 [cytosol] + Activated TrkA receptor complex [plasma membrane]
Outputs: Activated TrkA receptor:IRS1/2 [plasma membrane]
IRS1 and IRS2 bind directly to TRK receptors phosphorylated at Y490, through their phosphotyrosine- binding (PTB) domains.
Where:
  IRS1,2 = any of IRS2, IRS1(1-1242)
  Activated TrkA receptor complex = complex of 2 p-5Y-NTRK1, beta-NGF homodimer
  p-5Y-NTRK1: with O4'-phospho-L-tyrosine at 496, O4'-phospho-L-tyrosine at 676, O4'-phospho-L-tyrosine at 680, O4'-phospho-L-tyrosine at 681, O4'-phospho-L-tyrosine at 791
  beta-NGF homodimer = complex of 2 NGF
  Activated TrkA receptor:IRS1/2 = complex of IRS1,2, 2 p-5Y-NTRK1, beta-NGF homodimer
Follows, from another pathway: TrkA receptor autophosphorylates
Next: step 2

Step 2: TRKA phosphorylates IRS
Inputs: Activated TrkA receptor:IRS1/2 [plasma membrane] + ATP [cytosol]
Outputs: ADP [cytosol] + Activated TrkA receptor:Phospho-IRS1/2 [plasma membrane]
Enzyme or catalyst: Activated TrkA receptor:IRS1/2 [plasma membrane], transmembrane receptor protein tyrosine kinase activity (active unit: p-5Y-NTRK1) (EC 2.7.10.1)
IRS1 and IRS2 are tyrosine phosphorylated at multiple YXXM motifs by the active TRKA kinase (Miranda et al.2001).
Where:
  Activated TrkA receptor:Phospho-IRS1/2 = complex of p-Y-IRS1,p-Y-IRS2, 2 p-5Y-NTRK1, beta-NGF homodimer
  p-Y-IRS1,p-Y-IRS2 = any of p-Y-IRS1, p-Y-IRS2
  p-Y-IRS1: with O4'-phospho-L-tyrosine
  p-Y-IRS2: with O4'-phospho-L-tyrosine
PMID: 11147812
Next: step 3

Step 3: Active IRS recruits PI3K to the plasma membrane and activates it
Inputs: PI3K [cytosol] + Activated TrkA receptor:Phospho-IRS1/2 [plasma membrane]
Outputs: Activated TrkA receptor:Phospho-IRS1/2:PI3K(p85:p110) [plasma membrane]
The PI3K regulatory subunit p85 binds to IRS1 or IRS2, tyrosine-phosphorylated at YXXM motifs, through its SH2 domain.
As the p85 subunt is constitutively associated with the p110 catalytic subunit, the outcome is that the whole PI3K complex is recruited to the membrane. The interaction at the plasma membrane of the p85 regulatory subunit with the p110 catalytic subunit of PI3K (phosphatidylinositol-4,5-bisphosphate 3-kinase) causes a conformational change, resulting in activation of the catalytic subunit (Miranda et al. 2001).
Where:
  PI3K = complex of PI3K-catalytic subunit, PI3K-regulatory subunit
  PI3K-catalytic subunit = any of PIK3CA, PIK3CB
  PI3K-regulatory subunit = any of PIK3R1, PIK3R2
  Activated TrkA receptor:Phospho-IRS1/2:PI3K(p85:p110) = complex of PI3K, Activated TrkA receptor:Phospho-IRS1/2
PMID: 11147812
Next: step 4
Leads on, in another pathway, to: PI3K phosphorylates PIP2 to PIP3

Step 4: PI3K produces PIP3 and other phosphatidyl inositides
Inputs: PIP2 [plasma membrane] + ATP [cytosol]
Outputs: PIP3 [plasma membrane] + ADP [cytosol]
Enzyme or catalyst: Activated TrkA receptor:Phospho-IRS1/2:PI3K(p85:p110) [plasma membrane], 1-phosphatidylinositol-4,5-bisphosphate 3-kinase activity (active unit: PI3K) (EC 2.7.1.153)
In line with activation of PI3-kinase (PI3K) by other receptor tyrosine kinases, PI3K recruited to the activated NTRK1 receptor via IRS1 and/or IRS2 (Miranda et al. 2001) is thought to phosphorylate 1-phosphatidyl-1D-myo-inositol 4,5-bisphosphate, commonly known as PtdIn(4,5)P2 or PIP2, at the plasma membrane producing the second messenger PtdIns(3,4,5)P3, also named PIP3, as evidenced by increased PIP3 levels (Miranda et al. 2001) and increased activating phosphorylation of AKT1 (Tsuchiya et al. 2014) upon stimulation of cells with the NTRK1 ligand NGF.
Where:
  PIP2 = 1-phosphatidyl-1D-myo-inositol 4,5-bisphosphate(5-)
  PIP3 = 1-phosphatidyl-1D-myo-inositol 3,4,5-trisphosphate(7-)
PMID: 11147812
Next: step 5
Leads on, in another pathway, to: PIP3 recruits AKT to the membrane; PIP3 recruits PDPK1 to the membrane; PTEN dephosphorylates PIP3; PI3K/AKT Signaling; PIP3 recruits PDK1 and AKT to the membrane

Step 5: PIP3 binds to RhoA and activates it
Inputs: PIP3 + RhoA
Outputs: PIP3:RhoA
Takes place in: plasma membrane
Several guanine exchange factors (GEFs) for the Rho family of GTPases contain PH domains that bind to PIP3. RhoA protein activation is a mechanism whereby PI3K acts independently of AKT (Chong et al. 1994, Oude Weernink et al. 1997).
Where:
  PIP3:RhoA = complex of PIP3, RhoA
PMID: 23669310, 17245604, 7954816
Follows, from another pathway: G beta:gamma activated PI3Kgamma converts PIP2 to PIP3

Participating genes (9): IRS1, IRS2, NGF, NTRK1, PIK3CA, PIK3CB, PIK3R1, PIK3R2, RHOA

These steps make up the pathway: PI3K/AKT activation
Reactome R-HSA-198203; GO: phosphatidylinositol 3-kinase/protein kinase B signal transduction (GO:0043491)

Parent pathway: Signaling by NTRK1 (TRKA)

PI3K/AKT signalling is a major regulator of neuron survival. It blocks cell death by both impinging on the cytoplasmic cell death machinery and by regulating the expression of genes involved in cell death and survival. In addition, it may also use metabolic pathways to regulate cell survival.The PI3K/AKT pathway also affects axon diameter and branching (Marcus et al, 2002) and regulates small G proteins like RhoA (Vanhaesebroeck, B and Waterman, MD, 1999), which control the behaviour of the F-actin cytoskeleton. Moreover, through its connection with the TOR pathway, it promotes translation of a subset of mRNAs.
PMID: 12123609, 10579926